microRNA: hsa-miR-3134
Species: Homo sapiens
Database: miRTarBase
Content: experimentally tested microRNA to target interactions; genes are those of the organism named

Weak evidence from HITS-CLIP, PMID 19536157 (5):
PDIA3, PPP1CB, SLC9A8, UCHL3, VPS53

Weak evidence from HITS-CLIP, PMID 23313552 (1):
OLA1

Weak evidence from HITS-CLIP, PMID 23824327 (2):
OCIAD2, ANXA4

Weak evidence from HITS-CLIP, PMID 27418678 (2):
- CLDN19 (claudin 19)
- PRELID2 (PRELI domain containing 2)

Weak evidence from PAR-CLIP, PMID 20371350 (5):
- ALDOA (aldolase, fructose-bisphosphate A)
- CRKL (CRK like proto-oncogene, adaptor protein)
- PLAGL2 (PLAG1 like zinc finger 2)
- PRPS1L1 (phosphoribosyl pyrophosphate synthetase 1 like 1)
- RELA (RELA proto-oncogene, NF-kB subunit)

Weak evidence from PAR-CLIP, PMID 21572407 (5):
CCND2 RAF1 TENT4A TNRC6A YARS1

Weak evidence from PAR-CLIP, PMID 22012620 (3):
ARHGAP15 IFTAP SULT1B1

Weak evidence from PAR-CLIP, PMID 22100165 (1):
GNA13

Weak evidence from PAR-CLIP, PMID 23446348 (6):
- KAT6A (lysine acetyltransferase 6A)
- NFIB (nuclear factor I B)
- SLC37A4 (solute carrier family 37 member 4)
- KIF18B (kinesin family member 18B)
- TIGIT (T cell immunoreceptor with Ig and ITIM domains)
- TUBA1B (tubulin alpha 1b)

Weak evidence from PAR-CLIP, PMID 23592263 (20):
SMYD1, ENPP5, ARL5B, MAP2K4, ALDH9A1, SLC71A2, SET, CEP162, H6PD, SOX4, TNRC18P2, TMOD3, MAPK13, POGZ, SLC25A36, MIEF1, TFDP1, MEIS3P1, CTNND1, PPP2R1B

Weak evidence from PAR-CLIP, PMID 26701625 (12):
- KDM2A (lysine demethylase 2A)
- MPP2 (MAGUK p55 scaffold protein 2)
- ADGRE5 (adhesion G protein-coupled receptor E5)
- FOSL1 (FOS like 1, AP-1 transcription factor subunit)
- NIPA2 (NIPA magnesium transporter 2)
- AKT1S1 (AKT1 substrate 1)
- POFUT4 (protein O-fucosyltransferase 4)
- GABRQ (gamma-aminobutyric acid type A receptor subunit theta)
- SLC39A11 (solute carrier family 39 member 11)
- LHX6 (LIM homeobox 6)
- PACS1 (phosphofurin acidic cluster sorting protein 1)
- SH3BGRL3 (SH3 domain binding glutamate rich protein like 3)

Weak evidence from PAR-CLIP, PMID 27292025 (1):
- MYDGF (myeloid derived growth factor)
